IL-22 activates oxidant signaling in pulmonary vascular smooth muscle cells
IL-22 activates oxidant signaling in pulmonary vascular smooth muscle cells. Geetanjali Bansal, et al. Cell Signal. ;25(12):10.1016/j.cellsig.2013.09.001. PMC3818123, F9

IL-22 binds to IL-22Ra1 receptor and activates NADPH oxidase, which produces ROS. ROS, in turn, promote oxidative modifications of some proteins through glutathionylation and carbonylation. We propose that these oxidative modifications activate STAT3 and other signaling molecules.
